A logical model

- ccbl: level 1 if S_53 = 1; otherwise 0
   inputs: erbb11 (activates)
   ErbB11 activates cCbl [1].
- pak1: level 1 if S_86 = 1 and S_103 = 1 or S_82 = 1 and S_103 = 1; otherwise 0
   inputs: grb2 (activates), nck (activates), raccdc42 (activates)
   Grb2 and raccdc42 can activate pak1, or alternately nck and raccdc42 can activate pak1 [1].
- dag: level 1 if S_76 = 1; otherwise 0
   inputs: plcg (activates)
   Active plcg produces DAG [1].
- erbb44: level 1 if S_102 = 1 and S_96 = 1 or S_61 = 1 and S_96 = 1 or S_83 = 1 and S_96 = 1 or S_13 = 1 and S_96 = 1 or S_14 = 1 and S_96 = 1 or S_64 = 1 and S_96 = 1 or S_50 = 1 and S_96 = 1; otherwise 0
   inputs: nrg3 (activates), erbb4 (activates), nrg1b (activates), nrg2b (activates), nrg1a (activates), bir (activates), nrg4 (activates), btc (activates)
   Bir, btc, nrg1a, nrg1b, nrg2a, nrg2b, nrg3, nrg4 are all positive regulators of erbb44, yet they all require erbb4 to be present to activate erbb44 [1].
- actinreorg: level 1 if S_37 = 1; otherwise 0
   inputs: limk1 (activates)
   Limk activates actinreorg [1].
- erbb34: level 1 if S_13 = 1 and S_52 = 1 and S_96 = 1 and not (S_62 = 1) or S_18 = 1 and S_52 = 1 and S_96 = 1 and not (S_62 = 1) or S_14 = 1 and S_52 = 1 and S_96 = 1 and not (S_62 = 1) or S_83 = 1 and S_52 = 1 and S_96 = 1 and not (S_62 = 1); otherwise 0
   inputs: erbb2 (inhibits), erbb3 (activates), erbb4 (activates), nrg1b (activates), nrg2b (activates), nrg1a (activates), nrg2a (activates)
   Nrg1a, nrg1b, nrg2a, and nrg2b are all positive regulators of erbb34. All positive regulators require the presence of both erbb3 and erbb4. Erbb2 is a negative regulator of erbb34 and is dominant over all positive regulators [1].
- p70s6_2: level 1 if S_22 = 1 and S_42 = 1 and S_77 = 1; otherwise 0
   inputs: p70s6_1 (activates), pdk1 (activates), mtor_rap (activates)
   mtor_rap, p70s6_1, and pdk1 must all be present to activate p70s6_2 [1].
- raf1: level 1 if S_23 = 1 and S_31 = 1 and not (S_89 = 1) or S_31 = 1 and S_48 = 1 and not (S_89 = 1); otherwise 0
   inputs: pak1 (activates), csrc (activates), ras (activates), aktd (inhibits)
   Both cSrc and pak1 serve as activators of raf1 in the presence of ras. Aktd deactivates raf1 and is dominant over all positive regulators [1].
- ship2d: level 1 if S_36 = 1; otherwise 0
   inputs: ship2 (activates)
   Ship2 activates ship2d [1].
- ras: level 1 if S_94 = 1 and not (S_65 = 1); otherwise 0
   inputs: sos1 (activates), rasgap (inhibits)
   Sos1 activates ras while sos 1 deactivates ras and is dominant over sos1 [1].
- mlk3: level 1 if S_103 = 1; otherwise 0
   inputs: raccdc42 (activates)
   Raccdc42 activates mlk3 [1].
- p90rsk: level 1 if S_73 = 1 and S_22 = 1; otherwise 0
   inputs: erk12 (activates), pdk1 (activates)
   Both erk12 and pdk1 are required for activation of p90rsk [1].
- mekk1: level 1 if S_103 = 1; otherwise 0
   inputs: raccdc42 (activates)
   Raccdc42 activates mekk1 [1].
- limk1: level 1 if S_23 = 1; otherwise 0
   inputs: pak1 (activates)
   PAK1 activates LIMK1 [1].
- gab1: level 1 if S_53 = 1 or S_82 = 1 or S_98 = 1; otherwise 0
   inputs: grb2 (activates), erbb11 (activates), pip3 (activates)
   ErbB11, grb2 and pip3 are all positive regulators of gab1 [1].
- ca: level 1 if S_69 = 1; otherwise 0
   inputs: ip3 (activates)
   Ip3 activates Ca [1].
- vav2: level 1 if S_53 = 1 and S_98 = 1 or S_49 = 1 and S_53 = 1; otherwise 0
   inputs: erbb11 (activates), pi34p2 (activates), pip3 (activates)
   Pip3 and pi34p2 are positive regulators of vav2 when erbb11 is present [1].
- hsp27: level 1 if S_57 = 1; otherwise 0
   inputs: mk2 (activates)
   Mk2 activates HSP27 [1].
- p70s6_1: level 1 if S_73 = 1 or S_55 = 1; otherwise 0
   inputs: jnk (activates), erk12 (activates)
   Erk12 and jnk each activate p70s6_1 [1].
- pro_apoptotic: level 1 if S_74 = 1; otherwise 0
   inputs: bad (activates)
   BAD is a positive regulator of pro_apoptotic [1].
- nucerk12: level 1 if S_73 = 1 and not (S_3 = 1); otherwise 0
   inputs: mkp (inhibits), erk12 (activates)
   Erk12 activates nucerk12 while mkp deactivates nucerk12 and is dominant over erk12 [1].
- ptend: level 1 if S_21 = 1; otherwise 0
   inputs: pten (activates)
   Pten activates ptend [1].
- rntre: level 1 if S_95 = 1 and S_53 = 1; otherwise 0
   inputs: erbb11 (activates), esp8r (activates)
   ErbB11 and esp8r are required for activation of rntre [1].
- pi34p2: level 1 if S_30 = 1 and S_71 = 1 and not (S_46 = 1); otherwise 0
   inputs: pi3k (activates), ptend (inhibits), ship2d (activates)
   Pi3k and ship2d are required for activation of pi34p2. Ptend is a negative regulator of pi34p2 and is dominant over both activators [1].
- p38: level 1 if S_66 = 1 or S_8 = 1 or S_79 = 1; otherwise 0
   inputs: mkk3 (activates), mkk4 (activates), mkk6 (activates)
   Mkk3, mkk4, and mkk6 each activate p38 [1].
- erbb11: level 1 if S_43 = 1 and (not (S_19 = 1) or S_104 = 1) and not (S_60 = 1) or S_17 = 1 and (S_104 = 1 or not (S_19 = 1)) and not (S_60 = 1) or S_59 = 1 and (S_104 = 1 or not (S_19 = 1)) and not (S_60 = 1) or S_34 = 1 and (not (S_19 = 1) or S_104 = 1) and not (S_60 = 1) or S_104 = 1 and not (S_19 = 1) or S_60 = 1 and not (S_19 = 1) or S_61 = 1 and (not (S_19 = 1) or S_104 = 1) and not (S_60 = 1) or S_64 = 1 and (S_104 = 1 or not (S_19 = 1)) and not (S_60 = 1) or S_85 = 1 and (S_104 = 1 or not (S_19 = 1)) and not (S_60 = 1) or not (S_17 = 1 or S_85 = 1 or S_59 = 1 or S_43 = 1 or S_19 = 1 or S_64 = 1 or S_34 = 1 or S_104 = 1 or S_60 = 1 or S_61 = 1); otherwise 0
   inputs: hbegf (activates), epr (activates), ar (activates), egf (activates), endocyt_degrad (inhibits), bir (activates), tgfa (activates), erbb1 (activates), shp1d (dual effect), btc (activates)
   Ar, bir, btc, egf, epr, hbegf, and tgfa are all positive regulators of erbb11 but all require the presence of erbb1 to activate erbb11. Shp1d and endocyto_degrad are negative regulators of erbb11 and are dominant over all positive regulators [1].
- cjun: level 1 if S_55 = 1; otherwise 0
   inputs: jnk (activates)
   Jnk activates cJun [1].
- jnk: level 1 if S_99 = 1 and S_66 = 1; otherwise 0
   inputs: mkk7 (activates), mkk4 (activates)
   Mkk4 and Mkk7 are both required to activate jnk [1].
- gsk3: level 1 if not (S_33 = 1 and S_81 = 1); otherwise 0
   inputs: akt (regulates), p90rsk (inhibits)
   Both akt and p90rsk are negative regulators of gsk3 [1].
- mk2: level 1 if S_51 = 1; otherwise 0
   inputs: p38 (activates)
   p38 is an activator of mk2 [1].
- creb: level 1 if S_33 = 1 or S_57 = 1; otherwise 0
   inputs: mk2 (activates), p90rsk (activates)
   P90rsk and mk2 are activators of CREB [1].
- shp1d: level 1 if S_101 = 1; otherwise 0
   inputs: shp1 (activates)
   Shp1 activates shp1d [1].
- ap1: level 1 if S_11 = 1 and S_54 = 1; otherwise 0
   inputs: cjun (activates), cfos (activates)
   cfos and cjun must be active to activate AP1 [1].
- rasgap: level 1 if S_38 = 1 and not (S_88 = 1); otherwise 0
   inputs: gab1 (activates), shp2 (inhibits)
   Gab1 activates rasgap, while shp2 deactivates rasgap and is dominant over gab1 [1].
- mkk4: level 1 if S_32 = 1 or S_35 = 1 or S_2 = 1; otherwise 0
   inputs: mekk1 (activates), mekk4 (activates), mlk3 (activates)
   Mekk1, mekk4, and mlk3 each activate mkk4 [1].
- stat1: level 1 if S_53 = 1 and S_48 = 1; otherwise 0
   inputs: erbb11 (activates), csrc (activates)
   ErbB11 dimer can activate Stat1 when cSrc is active [1].
- cmyc: level 1 if S_45 = 1 and not (S_56 = 1); otherwise 0
   inputs: gsk3 (inhibits), nucerk12 (activates)
   Nucerk12 is a positive regulator of cMYC. Gsk3 is a negative regulator and is dominant over nucerk12 [1].
- ip3: level 1 if S_76 = 1; otherwise 0
   inputs: plcg (activates)
   Plcg activates Ip3 [1].
- pi3k: level 1 if S_31 = 1 and S_70 = 1 or S_27 = 1 and S_70 = 1 or S_97 = 1 and S_70 = 1 or S_91 = 1 and S_70 = 1 or S_70 = 1 and S_38 = 1; otherwise 0
   inputs: pi3kr (activates), erbb13 (activates), gab1 (activates), ras (activates), erbb23 (activates), erbb34 (activates)
- erbb24: level 1 if S_34 = 1 and S_62 = 1 and S_96 = 1 or S_18 = 1 and S_62 = 1 and S_96 = 1 or S_64 = 1 and S_62 = 1 and S_96 = 1 or S_61 = 1 and S_62 = 1 and S_96 = 1 or S_43 = 1 and S_62 = 1 and S_96 = 1 or S_13 = 1 and S_62 = 1 and S_96 = 1 or S_17 = 1 and S_62 = 1 and S_96 = 1 or S_14 = 1 and S_62 = 1 and S_96 = 1 or S_83 = 1 and S_62 = 1 and S_96 = 1 or S_85 = 1 and S_62 = 1 and S_96 = 1 or S_50 = 1 and S_62 = 1 and S_96 = 1 or S_102 = 1 and S_62 = 1 and S_96 = 1; otherwise 0
   inputs: erbb4 (activates), nrg1b (activates), epr (activates), nrg2b (activates), nrg2a (activates), nrg1a (activates), bir (activates), tgfa (activates), erbb2 (activates), hbegf (activates), nrg3 (activates), egf (activates), nrg4 (activates), btc (activates)
   Bir, btc, egf, epr, hbegf, nrg1a, nrg1b, nrg2a, nrg2b, nrg3, nrg4, tgfa are all activators or erbb24, however they all require both erbb2 and erbb4 to be active for erbb24 to be activated [1].
- erk12: level 1 if S_9 = 1; otherwise 0
   inputs: mek12 (activates)
   MEK12 activates erk1/2 [1].
- bad: level 1 if not (S_23 = 1 and S_81 = 1); otherwise 0
   inputs: akt (regulates), pak1 (inhibits)
   Akt is a negative regulator of BAD in the presence of pak1 [1].
- plcg: level 1 if S_53 = 1; otherwise 0
   inputs: erbb11 (activates)
   ErbB11 activates plcg [1].
- mtor_rap: level 1 if S_78 = 1 and S_93 = 1; otherwise 0
   inputs: mtorr (activates), rheb (activates)
   Rheb and mTOR activate the mtor-raptor complex [1].
- rheb: level 1 if not (S_10 = 1); otherwise 0
   inputs: tsc1_tsc2 (inhibits)
   tsc1_tsc2 deactivates rheb [1].
- mkk6: level 1 if S_32 = 1; otherwise 0
   inputs: mlk3 (activates)
   Mlk3 activates mkk6 [1].
- akt: level 1 if S_49 = 1 and S_5 = 1 and S_22 = 1 and not (S_80 = 1) or S_22 = 1 and S_5 = 1 and S_98 = 1 and not (S_80 = 1); otherwise 0
   inputs: pp2a (inhibits), mtor_ric (activates), pi34p2 (activates), pip3 (activates), pdk1 (activates)
   Pip34p2 and pip3 are positive regulators that depend upon the presence of pdk1 and mtor_ric to activate Akt. The negative regulation of pp2a is dominant over all positive regulators. [1].
- grb2: level 1 if S_53 = 1 or S_6 = 1 or S_91 = 1 or S_25 = 1 or S_97 = 1 or S_1 = 1 or S_84 = 1 or S_72 = 1 or S_27 = 1; otherwise 0
   inputs: erbb11 (activates), erbb24 (activates), erbb13 (activates), erbb44 (activates), erbb23 (activates), erbb12 (activates), shc (activates), erbb14 (activates), erbb34 (activates)
   Shc and ErbB dimers (11,12,13,14,23,24,34) are all positive regulators of grb2 [1].
- erbb14: level 1 if S_13 = 1 and S_96 = 1 and S_104 = 1 and not (S_62 = 1 or S_60 = 1) or S_50 = 1 and S_96 = 1 and S_104 = 1 and not (S_62 = 1 or S_60 = 1) or S_34 = 1 and S_96 = 1 and S_104 = 1 and not (S_62 = 1 or S_60 = 1) or S_14 = 1 and S_96 = 1 and S_104 = 1 and not (S_62 = 1 or S_60 = 1) or S_85 = 1 and S_96 = 1 and S_104 = 1 and not (S_62 = 1 or S_60 = 1) or S_83 = 1 and S_96 = 1 and S_104 = 1 and not (S_62 = 1 or S_60 = 1) or S_43 = 1 and S_96 = 1 and S_104 = 1 and not (S_62 = 1 or S_60 = 1) or S_18 = 1 and S_96 = 1 and S_104 = 1 and not (S_62 = 1 or S_60 = 1); otherwise 0
   inputs: erbb2 (inhibits), nrg1b (activates), erbb4 (activates), epr (activates), nrg2b (activates), nrg2a (activates), nrg1a (activates), egf (activates), nrg4 (activates), tgfa (activates), erbb1 (activates), shp1d (inhibits)
   Egf, epr, nrg1a, nrg1b, nrg2a, nrg2b, nrg4 and tgfa are all positive regulators of erbb14, however they all require both erbb1 and erbb2 to activate erbb14. Shp1d and erbb2 are negative regulators of erbb14 and are dominant over all positive regulators [1].
- nck: level 1 if S_53 = 1 or S_84 = 1 or S_25 = 1; otherwise 0
   inputs: erbb11 (activates), erbb44 (activates), erbb14 (activates)
   ErbB11, erbB14, and ErbB44 each activate nck [1].
- stat5: level 1 if S_53 = 1 and S_48 = 1 or S_72 = 1 and S_48 = 1; otherwise 0
   inputs: erbb11 (activates), erbb24 (activates), csrc (activates)
   Stat5 has to routes of activation: ErbB11 dimer can activate Stat5 when cSrc is active, or ErbB24 dimer can activate Stat5 when cSrc is active [1].
- shp2: level 1 if S_38 = 1; otherwise 0
   inputs: gab1 (activates)
   Gab1 activates shp2 [1].
- aktd: level 1 if S_81 = 1; otherwise 0
   inputs: akt (activates)
   Reaction that is only included for modeling the time delay Akt deactivates Raf1 [1].
- rin1: level 1 if S_31 = 1; otherwise 0
   inputs: ras (activates)
   Ras activates rin1 [1].
- erbb13: level 1 if S_85 = 1 and S_52 = 1 and S_104 = 1 and not (S_62 = 1 or S_60 = 1) or S_18 = 1 and S_52 = 1 and S_104 = 1 and not (S_62 = 1 or S_60 = 1) or S_59 = 1 and S_52 = 1 and S_104 = 1 and not (S_60 = 1) or S_34 = 1 and S_52 = 1 and S_104 = 1 and not (S_62 = 1 or S_60 = 1) or S_61 = 1 and S_52 = 1 and S_104 = 1 and not (S_62 = 1 or S_60 = 1) or S_43 = 1 and S_52 = 1 and S_104 = 1 and not (S_62 = 1 or S_60 = 1) or S_13 = 1 and S_52 = 1 and S_104 = 1 and not (S_62 = 1 or S_60 = 1) or S_14 = 1 and S_52 = 1 and S_104 = 1 and not (S_62 = 1 or S_60 = 1); otherwise 0
   inputs: erbb2 (inhibits), erbb3 (activates), epr (activates), nrg1b (activates), ar (activates), nrg2a (activates), nrg1a (activates), egf (activates), tgfa (activates), erbb1 (activates), btc (activates), shp1d (inhibits)
   Ar, btc, egf, epr, nrg1a, nrg1b, nrg2a, tgfa are all activators of erbb13, however they all require both erbb1 and erbb3 to be active to activate erbb13. Shp1d is a negative regulator of erbb13 and is dominant over all positive regulators [1].
- pkc: level 1 if S_22 = 1 and S_24 = 1 and S_39 = 1; otherwise 0
   inputs: dag (activates), ca (activates), pdk1 (activates)
   Ca2+, DAG and pdk1 are all required for the activation of PKC [1].
- sos1: level 1 if S_75 = 1 and S_82 = 1 and not (S_12 = 1); otherwise 0
   inputs: grb2 (activates), sos1r (activates), p90rskerk12d (inhibits)
   Sos1r activates sos1 when grb2 is active. p90rskerk12d is a negative regulator of sos1 [1].
- erbb23: level 1 if S_61 = 1 and S_62 = 1 and S_52 = 1 or S_85 = 1 and S_62 = 1 and S_52 = 1 or S_64 = 1 and S_62 = 1 and S_52 = 1 or S_13 = 1 and S_62 = 1 and S_52 = 1 or S_14 = 1 and S_62 = 1 and S_52 = 1 or S_83 = 1 and S_62 = 1 and S_52 = 1; otherwise 0
   inputs: erbb2 (activates), erbb3 (activates), epr (activates), nrg1b (activates), nrg2b (activates), nrg1a (activates), bir (activates), btc (activates)
   Bir, btc, epr, nrg1a, nrg1b, nrg2b are all positive regulators of erbb23, however, all positive regulators require the presence of both erbb2 and erbb3 to activate erbb23 [1].
- pip3: level 1 if S_71 = 1 and not (S_46 = 1 or S_30 = 1); otherwise 0
   inputs: pi3k (activates), ptend (inhibits), ship2d (inhibits)
   PI3K phosphorylates PI(4,5)P2 at the D3 position and thus generates PIP3 (Vanhaesebroeck et al, 1997). Since PI(4,5)P2 is one of the major phosphorylated forms of PtdIns (Tolias & Cantley, 1999) we assume that it is al
- mkk7: level 1 if S_35 = 1; otherwise 0
   inputs: mekk1 (activates)
   Mekk1 activates mkk7 [1].
- elk1: level 1 if S_45 = 1 and not (S_7 = 1); otherwise 0
   inputs: pp2b (inhibits), nucerk12 (activates)
   Nucerk12 activates ELK1, while pp2b deactivates ELK1 and is dominant over nucerk12 [1].
- shp1: level 1 if S_53 = 1; otherwise 0
   inputs: erbb11 (activates)
   Shp1 is activated by erbb11 [1].
- raccdc42: level 1 if S_4 = 1 or S_40 = 1; otherwise 0
   inputs: vav2 (activates), sos1esp8e3b1 (activates)
   Both vav2 and sos1esp8e3b1 are activators of raccdc42 [1].

This is EGFR & ErbB Signaling (SBML model, repository sybila/biodivine-boolean-models).

Publication: PMID 19662154

The epidermal growth factor receptor (EGFR) signaling pathway is probably the best-studied receptor system in mammalian cells, and it also has become a popular example for employing mathematical modeling to cellular signaling networks. Dynamic models have the highest explanatory and predictive potential; however, the lack of kinetic information restricts current models of EGFR signaling to smaller sub-networks. This work aims to provide a large-scale qualitative model that comprises the main and also the side routes of EGFR/ErbB signaling and that still enables one to derive important functional properties and predictions. Using a recently introduced logical modeling framework, we first examined general topological properties and the qualitative stimulus-response behavior of the network. With species equivalence classes, we introduce a new technique for logical networks that reveals sets of nodes strongly coupled in their behavior. We also analyzed a model variant which explicitly accounts for uncertainties regarding the logical combination of signals in the model. The predictive power of this model is still high, indicating highly redundant sub-structures in the network. Finally, one key advance of this work is the introduction of new techniques for assessing high-throughput data with logical models (and their underlying interaction graph). By employing these techniques for phospho-proteomic data from primary hepatocytes and the HepG2 cell line, we demonstrate that our approach enables one to uncover inconsistencies between experimental results and our current qualitative knowledge and to generate new hypotheses and conclusions. Our results strongly suggest that the Rac/Cdc42 induced p38 and JNK cascades are independent of PI3K in both primary hepatocytes and HepG2. Furthermore, we detected that the activation of JNK in response to neuregulin follows a PI3K-dependent signaling pathway. (part 4 of 4)